IGF2: pathway-derived functional interactions
Reactome functional interaction network. Organism: Homo sapiens.

- IGF2 is acted on by [catalysis] CTSG, F2, KLK3, MMP1, MMP2, PAPPA, PAPPA2, PLG.
- IGF2 is acted on by [expression control] CEBPA, CEBPB, CTCF, EGR1, EP300, JUND, MYC, SUZ12, TFAP2A, WT1.
- IGF2 is functionally linked, without direction, to [same complex, shared input] IGF1R, IGFALS, IGFBP1, IGFBP2, IGFBP3, IGFBP4, IGFBP5, IGFBP6, IRS1, IRS2, IRS4, SHC1.
- IGF2 is functionally linked, without direction, to [shared input] CDH1, CTNNA1, CTNNB1, CTNND1.
- IGF2 is inhibited by (-) [inhibition] CILP.